Automatic matches of the figure's words to Homo sapiens gene names (unchecked): ACTA1, ACTA2, ACTG1, ACTG2, ACTB, RHOA, ACTC1, RHOD, PRKG1, TNFSF14

Caption: NO triggers production of cGMP by GC-1. cGMP activates protein kinase G (PKG). Activated PKG can phosphorylate numerous targets with multiple downstream effects, including inhibition of Rho A, thus preventing inhibition of myosin phosphatase by Rho Kinase. In addition to inhibition of Rho A, activated PKG can directly activate myosin light chain phosphatase (MLCP). Subsequent dephosphorylation of the regulatory light chain of myosin by MLCP prevents actin–myosin interaction, promoting cell relaxation. This in turn leads to a widening of the intercellular spaces in the juxtacanalicular TM and Schlemm's canal, thus facilitating conventional AqH outflow and relieving IOP.
Paper: The Nitric Oxide-Guanylate Cyclase Pathway and Glaucoma. Lauren K. Wareham, et al. Nitric Oxide. 2018 Jul 1;77:75-87. PMC6424573, Fig. 3
Pathway figure: cGMP-mediated modulation of IOP through increase in AqH outflow
